HSPA2 (heat shock 70kDa protein 2)
Signalling relations curated in SPIKE. Organism: Homo sapiens.

Member of: HSP70 (family)
Interacts with: EWSR1 (IP) [PMID 16713569]; RIPK2 (Y2H) [PMID 14743216, 17145710]; CFTR (Y2H) [PMID 17145710]; MAP3K3 (Y2H) [PMID 14743216, 17145710]; MEOX2 (IP) [PMID 16713569]; TAB2 (Y2H) [PMID 14743216, 17145710]; HSPBP1 (Y2H) [PMID 16189514]